Organism: Nakamurella multipartita DSM 44233
Source: RegPrecise 3
Regulator type: Transcription factor
Size: 1 genes in 1 operons
Method: comparative genomics reconstruction; positions are relative to the first gene's start codon

Regulated operons:
Operon PF00892
  Site: CCTTTGGACCTG-(12)-GGAATGGACTCC at -84 (score 6.2)
  PF00892 (Namu_4808): Permease of the drug/metabolite transporter (DMT) superfamily

Regulon: SACE_6928 regulon
Biological process: Metabolite transport
Regulator family: GntR/MocR
Regulator locus tag: Namu_4809
Regulog: SACE_6928 - Frankineae/Propionibacterineae/Pseudonocardiaceae
